# Satralizumab Drug Metabolism (SMP0129970)

Organism: Homo sapiens
Category: Metabolic

## Compounds and other labels in the diagram
Amino acids; Protein